N-acetylneuraminate degradation in Psychromonas ingrahamii (strain DSM 17664 / CCUG 51855 / 37)

Class: Amino-sugar metabolism

Sub-pathway: D-fructose 6-phosphate from N-acetylneuraminate
Step 5 of 5: Glucosamine-6-phosphate deaminase, gene nagB (Ping_0490), UniProt A1SS81, EC 3.5.99.6
  alpha-D-glucosamine 6-phosphate + H2O = beta-D-fructose 6-phosphate + NH4(+) [RHEA:12172]
  Regulation: Allosterically activated by N-acetylglucosamine 6-phosphate (GlcNAc6P).
  Evidence for the pathway: by sequence model
